Secondary metabolite biosynthesis in Hericium erinaceus (Lion's mane mushroom) (Hydnum erinaceus)

Class: Secondary metabolite biosynthesis

Member: Cytochrome P450 monooxyhenase eriA, gene eriA, UniProt A0A1V0QSE7, EC 1.-.-.-
  cyathadiol + reduced [NADPH--hemoprotein reductase] + O2 => cyathatriol + oxidized [NADPH--hemoprotein reductase] + H2O + H(+) [RHEA:75563] PMID:31535864
  Cofactors: heme
  Location: Membrane; Single-pass membrane protein
  Function: Cytochrome P450 monooxygenase; part of the gene cluster that mediates the biosynthesis of erinacines, cyathane-xylosides that show unique biological activities, including leishmanicidal activity, stimulating activity for nerve growth-factor synthesis, and agonistic activity toward the kappa opioid receptor (PubMed:28371074, PubMed:31535864). Within the pathway, eriA catalyzes C-11 hydroxylation in the presence of the short chain dehydrogenase/reductase (SDR) eriH, which leads to the production of cyathatriol (PubMed:31535864). The first step of the erinacines biosynthesis pathway is catalyzed by the geranylgeranyl diphosphate (GGPP) synthase eriE via conversion of farnesyl pyrophosphate and isopentyl pyrophosphate into geranylgeranyl pyrophosphate (GGPP). GGPP is then substrate of the diterpene cyclase eriG for the production of cyatha-3,12-diene. The cytochrome P450 monooxygenase eriI then hydroxylates cyatha-3,12-diene at C-14 of the seven-membered ring to produce erinacol, which is further hydroxylated at C-15 by the cytochrome P450 monooxygenase eriC to yield cyathadiol. The cytochrome P450 monooxygenase eriA then catalyzes C-11 hydroxylation in the presence of the short chain dehydrogenase/reductase (SDR) eriH, which leads to the production of cyathatriol. The acetyltransferase eriL converts cyathatriol into 11-O-acetyl-cyathatriol. The SDR eriH catalyzes further oxidation of 11-O-acetyl-cyathatriol into 1-O-acetylcyathin A3. Finally, the glycosyl transferase eriJ transfers xylose from UDP-xylose onto C-14 of 11-O-acetyl-cyathatriol to form eracine Q. EriJ is also able to convert 11-O-acetyl-cyathatriol to eracine Q2 by using UDP-D-glucose as cosubstrate, but at a lower rate (Probable).
  Evidence for the pathway: experimental (PMID:31535864)
Member: Cytochrome P450 monooxyhenase eriC, gene eriC, UniProt A0A1V0QSB7, EC 1.-.-.-
  erinacol + reduced [NADPH--hemoprotein reductase] + O2 => cyathadiol + oxidized [NADPH--hemoprotein reductase] + H2O + H(+) [RHEA:75559] PMID:31535864
  Cofactors: heme
  Location: Membrane; Single-pass membrane protein
  Evidence for the pathway: experimental (PMID:31535864)
Member: Geranylgeranyl pyrophosphate synthase AN1592, gene eriE, UniProt A0A1V0QSA8, EC 2.5.1.-, 2.5.1.1, 2.5.1.29, 2.5.1.10
  isopentenyl diphosphate + dimethylallyl diphosphate = (2E)-geranyl diphosphate + diphosphate [RHEA:22408]
  isopentenyl diphosphate + (2E)-geranyl diphosphate = (2E,6E)-farnesyl diphosphate + diphosphate [RHEA:19361]
  isopentenyl diphosphate + (2E,6E)-farnesyl diphosphate = (2E,6E,10E)-geranylgeranyl diphosphate + diphosphate [RHEA:17653]
  Cofactors: Mg(2+)
  Function: Geranylgeranyl pyrophosphate synthase; part of the gene cluster that mediates the biosynthesis of erinacines, cyathane-xylosides that show unique biological activities, including leishmanicidal activity, stimulating activity for nerve growth-factor synthesis, and agonistic activity toward the kappa opioid receptor (PubMed:28371074, PubMed:31535864). The geranylgeranyl diphosphate (GGPP) synthase eriE catalyzes the first step in erinacines biosynthesis via conversion of farnesyl pyrophosphate and isopentyl pyrophosphate into geranylgeranyl pyrophosphate (GGPP) (By similarity). GGPP is then substrate of the diterpene cyclase eriG for the production of cyatha-3,12-diene. The cytochrome P450 monooxygenase eriI then hydroxylates cyatha-3,12-diene at C-14 of the seven-membered ring to produce erinacol, which is further hydroxylated at C-15 by the cytochrome P450 monooxygenase eriC to yield cyathadiol. The cytochrome P450 monooxygenase eriA then catalyzes C-11 hydroxylation in the presence of the short chain dehydrogenase/reductase (SDR) eriH, which leads to the production of cyathatriol. The acetyltransferase eriL converts cyathatriol into 11-O-acetyl-cyathatriol. The SDR eriH catalyzes further oxidation of 11-O-acetyl-cyathatriol into 1-O-acetylcyathin A3. Finally, the glycosyl transferase eriJ transfers xylose from UDP-xylose onto C-14 of 11-O-acetyl-cyathatriol to form eracine Q. EriJ is also able to convert 11-O-acetyl-cyathatriol to eracine Q2 by using UDP-D-glucose as cosubstrate, but at a lower rate. In the absence of eriL and eriJ, the SDR eriH is able to convert cyathatriol to cyathin A3; this is likely a switching mechanism in the biosynthesis of cyathins (C-14 ketogroup)and erinacines (C-14 glycosylated group). The roles of the SDR eriB, the polyprenyl transferase eriF and the dehydrogenase eriK have still to be identified (Probable).
  Evidence for the pathway: experimental (PMID:31535864)
Member: Diterpene cyclase eriG, gene eriG, UniProt A0A1V0QSF1, EC 4.2.3.206
  (2E,6E,10E)-geranylgeranyl diphosphate => (-)-cyatha-3,12-diene + diphosphate [RHEA:75147] PMID:28371074, PMID:31535864
  Cofactors: Mg(2+)
  Regulation: EDTA completely blocks the reaction.
  Location: Membrane; Multi-pass membrane protein
  Evidence for the pathway: experimental (PMID:28371074, PMID:31535864)
Member: Short-chain dehydrogenase/reductase eriH, gene eriH, UniProt A0A1V0QSC6, EC 1.1.1.-
  cyathadiol + reduced [NADPH--hemoprotein reductase] + O2 => cyathatriol + oxidized [NADPH--hemoprotein reductase] + H2O + H(+) [RHEA:75563] PMID:31535864
  11-O-acetylcyathatriol + A => 11-O-acetylcyathin A3 + AH2 [RHEA:75575] PMID:31535864
  cyathatriol + A => cyathin A3 + AH2 [RHEA:75579] PMID:31535864
  Function: Short-chain dehydrogenase/reductase; part of the gene cluster that mediates the biosynthesis of erinacines, cyathane-xylosides that show unique biological activities, including leishmanicidal activity, stimulating activity for nerve growth-factor synthesis, and agonistic activity toward the kappa opioid receptor (PubMed:28371074, PubMed:31535864). Within the pathway, eriH works with eriA to catalyze C-11 hydroxylation of cyathadiol to produce cyathatriol (PubMed:31535864). EriH also catalyzes oxidation of 11-O-acetyl-cyathatriol into 1-O-acetylcyathin A3 (PubMed:31535864). In the absence of eriL and eriJ, the SDR eriH is able to convert cyathatriol to cyathin A3; this is likely a switching mechanism in the biosynthesis of cyathins (C-14 ketogroup)and erinacines (C-14 glycosylated group) (PubMed:31535864). The first step of the erinacines biosynthesis pathway is catalyzed by the geranylgeranyl diphosphate (GGPP) synthase eriE via conversion of farnesyl pyrophosphate and isopentyl pyrophosphate into geranylgeranyl pyrophosphate (GGPP). GGPP is then substrate of the diterpene cyclase eriG for the production of cyatha-3,12-diene. The cytochrome P450 monooxygenase eriI then hydroxylates cyatha-3,12-diene at C-14 of the seven-membered ring to produce erinacol, which is further hydroxylated at C-15 by the cytochrome P450 monooxygenase eriC to yield cyathadiol. The cytochrome P450 monooxygenase eriA then catalyzes C-11 hydroxylation in the presence of the short chain dehydrogenase/reductase (SDR) eriH, which leads to the production of cyathatriol. The acetyltransferase eriL converts cyathatriol into 11-O-acetyl-cyathatriol. The SDR eriH catalyzes further oxidation of 11-O-acetyl-cyathatriol into 1-O-acetylcyathin A3. Finally, the glycosyl transferase eriJ transfers xylose from UDP-xylose onto C-14 of 11-O-acetyl-cyathatriol to form eracine Q. EriJ is also able to convert 11-O-acetyl-cyathatriol to eracine Q2 by using UDP-D-glucose as cosubstrate, but at a lower rate (Probable).
  Evidence for the pathway: experimental (PMID:31535864)
Member: Cytochrome P450 monooxyhenase eriI, gene eriI, UniProt A0A1V0QSE9, EC 1.-.-.-
  (-)-cyatha-3,12-diene + reduced [NADPH--hemoprotein reductase] + O2 => erinacol + oxidized [NADPH--hemoprotein reductase] + H2O + H(+) [RHEA:75555] PMID:31535864
  Cofactors: heme
  Location: Membrane; Single-pass membrane protein
  Function: Cytochrome P450 monooxygenase; part of the gene cluster that mediates the biosynthesis of erinacines, cyathane-xylosides that show unique biological activities, including leishmanicidal activity, stimulating activity for nerve growth-factor synthesis, and agonistic activity toward the kappa opioid receptor (PubMed:28371074, PubMed:31535864). Within the pathway, eriI hydroxylates cyatha-3,12-diene at C-14 of the seven-membered ring to yield erinacol (PubMed:31535864). The first step of the erinacines biosynthesis pathway is catalyzed by the geranylgeranyl diphosphate (GGPP) synthase eriE via conversion of farnesyl pyrophosphate and isopentyl pyrophosphate into geranylgeranyl pyrophosphate (GGPP). GGPP is then substrate of the diterpene cyclase eriG for the production of cyatha-3,12-diene. The cytochrome P450 monooxygenase eriI then hydroxylates cyatha-3,12-diene at C-14 of the seven-membered ring to produce erinacol, which is further hydroxylated at C-15 by the cytochrome P450 monooxygenase eriC to yield cyathadiol. The cytochrome P450 monooxygenase eriA then catalyzes C-11 hydroxylation in the presence of the short chain dehydrogenase/reductase (SDR) eriH, which leads to the production of cyathatriol. The acetyltransferase eriL converts cyathatriol into 11-O-acetyl-cyathatriol. The SDR eriH catalyzes further oxidation of 11-O-acetyl-cyathatriol into 1-O-acetylcyathin A3. Finally, the glycosyl transferase eriJ transfers xylose from UDP-xylose onto C-14 of 11-O-acetyl-cyathatriol to form eracine Q. EriJ is also able to convert 11-O-acetyl-cyathatriol to eracine Q2 by using UDP-D-glucose as cosubstrate, but at a lower rate (Probable).
  Function: Cytochrome P450 monooxygenase; part of the gene cluster that mediates the biosynthesis of erinacines, cyathane-xylosides that show unique biological activities, including leishmanicidal activity, stimulating activity for nerve growth-factor synthesis, and agonistic activity toward the kappa opioid receptor (PubMed:31535864). The geranylgeranyl diphosphate (GGPP) synthase eriE catalyzes the first step in erinacines biosynthesis via conversion of farnesyl pyrophosphate and isopentyl pyrophosphate into geranylgeranyl pyrophosphate (GGPP) (PubMed:31535864). GGPP is then substrate of the diterpene cyclase eriG for the production of cyatha-3,12-diene (PubMed:28371074). EriG is unable to use geranyl diphosphate (GPP) or farnesyl diphosphate (FPP) as substrates (PubMed:28371074). The cytochrome P450 monooxygenase eriI then hydroxylates cyatha-3,12-diene at C-14 of the seven-membered ring to produce erinacol, which is further hydroxylated at C-15 by the cytochrome P450 monooxygenase eriC to yield cyathadiol (PubMed:31535864). The cytochrome P450 monooxygenase eriA then catalyzes C-11 hydroxylation in the presence of the short chain dehydrogenase/reductase (SDR) eriH, which leads to the production of cyathatriol (PubMed:31535864). The acetyltransferase eriL converts cyathatriol into 11-O-acetyl-cyathatriol (PubMed:31535864). The SDR eriH catalyzes further oxidation of 11-O-acetyl-cyathatriol into 1-O-acetylcyathin A3 (PubMed:31535864). Finally, the glycosyl transferase eriJ transfers xylose from UDP-xylose onto C-14 of 11-O-acetyl-cyathatriol to form eracine Q (PubMed:31535864). EriJ is also able to convert 11-O-acetyl-cyathatriol to eracine Q2 by using UDP-D-glucose as cosubstrate, but at a lower rate (PubMed:31535864). In the absence of eriL and eriJ, the SDR eriH is able to convert cyathatriol to cyathin A3; this is likely a switching mechanism in the biosynthesis of cyathins (C-14 ketogroup)and erinacines (C-14 glycosylated group) (PubMed:31535864). The roles of the SDR eriB, the polyprenyl transferase eriF and the dehydrogenase eriK have still to be identified (Probable).
  Evidence for the pathway: experimental (PMID:31535864)
Member: UDP-glycosyltransferase eriJ, gene eriJ, UniProt A0A1V0QSE8, EC 2.4.1.-
  11-O-acetylcyathatriol + UDP-alpha-D-xylose => erinacine Q + UDP + H(+) [RHEA:75583] PMID:31535864
  11-O-acetylcyathatriol + UDP-alpha-D-glucose => erinacine Q2 + UDP + H(+) [RHEA:75587] PMID:31535864
  Function: UDP-glycosyltransferase; part of the gene cluster that mediates the biosynthesis of erinacines, cyathane-xylosides that show unique biological activities, including leishmanicidal activity, stimulating activity for nerve growth-factor synthesis, and agonistic activity toward the kappa opioid receptor (PubMed:28371074, PubMed:31535864). Within the pathway, eriJ transfers xylose from UDP-xylose onto C-14 of 11-O-acetyl-cyathatriol to form eracine Q, and, at a lower rate, glucose from UDP-D-glucose to produce eracine Q2 (PubMed:31535864). The first step of the erinacines biosynthesis pathway is catalyzed by the geranylgeranyl diphosphate (GGPP) synthase eriE via conversion of farnesyl pyrophosphate and isopentyl pyrophosphate into geranylgeranyl pyrophosphate (GGPP). GGPP is then substrate of the diterpene cyclase eriG for the production of cyatha-3,12-diene. The cytochrome P450 monooxygenase eriI then hydroxylates cyatha-3,12-diene at C-14 of the seven-membered ring to produce erinacol, which is further hydroxylated at C-15 by the cytochrome P450 monooxygenase eriC to yield cyathadiol. The cytochrome P450 monooxygenase eriA then catalyzes C-11 hydroxylation in the presence of the short chain dehydrogenase/reductase (SDR) eriH, which leads to the production of cyathatriol. The acetyltransferase eriL converts cyathatriol into 11-O-acetyl-cyathatriol. The SDR eriH catalyzes further oxidation of 11-O-acetyl-cyathatriol into 1-O-acetylcyathin A3. Finally, the glycosyl transferase eriJ transfers xylose from UDP-xylose onto C-14 of 11-O-acetyl-cyathatriol to form eracine Q. EriJ is also able to convert 11-O-acetyl-cyathatriol to eracine Q2 by using UDP-D-glucose as cosubstrate, but at a lower rate (Probable).
  Evidence for the pathway: experimental (PMID:31535864)
Member: Acetyltransferase eriL, gene eriL, UniProt P0DO28, EC 2.3.1.-
  cyathatriol + acetyl-CoA => 11-O-acetylcyathatriol + CoA [RHEA:75567] PMID:28371074
  cyathin A3 + acetyl-CoA => 11-O-acetylcyathin A3 + CoA [RHEA:75571] PMID:28371074
  Location: Membrane; Multi-pass membrane protein
  Evidence for the pathway: experimental (PMID:31535864)
